# High-throughput cluster 67
Organism: Saccharomyces cerevisiae S288C
Source: YHTP2008, clusters from affinity purification and mass spectrometry

Subunits:
ORC1
ORC2
ORC3
ORC4
ORC5
ORC6

Related known complex: Post-replication complex  (Origin recognition complex=ORC )